Glycan: (3dribHex)2 (Glc)2
KEGG glycan G09873

Properties:
  Mass: 634.6
  Composition: (3dribHex)2 (Glc)2

Cross-references:
  CCSD
  GlyTouCan: G48375IC
  JCGGDB: JCGG-STR015004
